One subsystem of Published model iJS747, a genome-scale metabolic model of Geobacter sulfurreducens PCA: 1 reaction and 3 genes.
The model file names no subsystems; reactions are grouped by the subsystem or pathway that their identifiers have in BiGG, VMH, KEGG or MetaCyc, so a group may be only a fragment of its pathway.

- atp + coa + ttdca <-> amp + ppi + tdcoa in the cytoplasm. fatty-acid--CoA ligase (tetradecanoate), encoded by GSU1677 or GSU1103 or GSU0229.

Genes: GSU1677, GSU1103, GSU0229

Subsystem: Fatty Acid Degradation